A lipid-related gene of Macaca mulatta (LIPID MAPS Proteome Database).

KEGG pathways: Glycosylphosphatidylinositol(GPI)-anchor biosynthesis; Metabolic pathways
Domains: Phosphatidylinositol N-acetylglucosaminyltransferase subunit Y

Name of this entry: PIGY, phosphatidylinositol glycan anchor biosynthesis, class Y (Macaca mulatta).